Candidate Homo sapiens genes, from OCR of the figure and alias matching: BAX, BCL2, TRAF3, EIF2A
Candidate Mus musculus genes, from OCR of the figure and alias matching: Bax, Bcl2, Traf3, Eif2a

Caption: The common molecular mechanisms induced by tocotrienol therapy in experimental studies: Straight arrows indicate upregulation, and the dotted arrows show inhibition. TNF‐α—tumor necrosis factor‐alpha—a pro‐inflammatory cytokine—an inflammatory marker; FLIP—FLICE inhibitory protein—an inhibitor of apoptosis—a cytoplasmic protein complex which activates the inhibition of caspases; DR 4 & 5—death receptor 4 and 5; P‐53—A protein which acts as a tumor suppressor—inhibits uncontrolled cell proliferation; ROS—reactive oxygen species; ERK—extracellular signal‐regulated kinase; Bax—a member of the Bcl‐2 gene family which are nuclear encoded proteins which mediate apoptosis through mitochondrial activation; TRAIL—TNF‐related apoptosis‐inducing ligand—a protein ligand that induces cell death; PI3K—phosphoinositide 3—kinase, a protein which favors cellular functions in cancer; Akt—protein kinase (B)—a serine/threonine specific protein kinase—an enzyme which plays a key role in many cellular functions; NF‐kB—nuclear factor kappa beta‐pathway; PARP—poly‐ADP ribose polymerase—enables repair of DNA damage; Cezanne—deubiquitinating protein which inhibits NF‐kB translocation; TRAF3—a member of the TNF‐receptor associated factor protein family—which negatively regulates NF‐kB activity; RIP1P—receptor interacting serine/threonine‐protein kinase 1—Induces apoptosis and necroptosis by participating in NF‐kB, Akt, and JNK pathways; TAK1—transforming growth factor‐beta‐activated kinase‐1—mediates NF‐kB, p38, and JNK pathways, JNKP‐phosphorylated c‐Jun‐N—terminal kinase—controls apoptosis and cell proliferation—A member of the MAPK—mitogen‐activated protein kinase pathway; IKBα, nuclear factor of kappa light polypeptide gene enhancer in B cells inhibitor‐alpha—inhibits NF‐kB transcription; IKK—Inhibitor of upstream IKB kinase—inhibits IKB phosphorylation, degradation, subsequent NF‐kB nuclear translocation; p65—a subunit of NF‐kB nuclear transcription‐involved in inducing the NF‐kB pathway‐immunity, tumorigenesis, inflammation; p50—a component transcription factor of the NF‐kB pathway; ER—endoplasmic reticulum; elf2αP—phosphorylated eukaryotic translation initiation factor‐alpha‐subunit 1‐involved in translation in protein synthesis; A20—plays an anti‐tumorigenesis role in cancer
Paper: Revisiting the therapeutic potential of tocotrienol. Ranmali Ranasinghe, et al. Biofactors. 2022 Jul-Aug;48(4):813-856. PMC9544065, F12
Pathway figure: Revisiting the therapeutic potential of tocotrienol
